Binding of inhibitor to mitochondrial complex V
Key event 1655, AOP-Wiki

Level of organisation: Molecular
Downstream events: Mitochondrial Complex V inhibition

Part of:
- Mitochondrial complex inhibition leading to liver injury (AOP 273, as molecular initiating event)